Aspirin
Bos taurus, Comparative Toxicogenomics Database, MeSH D001241

Effects on cell and tissue processes:
- [[triphenylphosphinesilver binds to Aspirin] which binds to Nucleic Acids, Nucleotides, and Nucleosides] which results in increased DNA modification, in Thymus Gland (PMID 22552402)
